Organism: Homo sapiens
Source: PhosphoSitePlus disease-associated sites

Proteins with increased modification (2):
- CSNK2B (casein kinase 2 beta): S209-p increased; PMID 25788269
- CDC37 (cell division cycle 37, HSP90 cochaperone): S13-p increased; PMID 25788269

Disease: non-Hodgkin's lymphoma
